Heme O biosynthesis in Methylobacterium sp. (strain 4-46)

Class: Porphyrin-containing compound metabolism

Sub-pathway: heme O from protoheme
Step 1 of 1: Protoheme IX farnesyltransferase, gene ctaB (M446_2347), UniProt B0UFS2, EC 2.5.1.141
  heme b + (2E,6E)-farnesyl diphosphate + H2O = Fe(II)-heme o + diphosphate [RHEA:28070]
  Location: Cell inner membrane; Multi-pass membrane protein
  Evidence for the pathway: by sequence model
